# Human Organ Systems
KEGG BRITE hierarchy br08501

Immune System:
Lymphoid system  Natural killer cell mediated cytotoxicity [PATH:hsa04650]Fc epsilon RI signaling pathway [PATH:hsa04664]Leukocyte transendothelial migration [PATH:hsa04670]
  Bone marrow  Hematopoietic cell lineage [PATH:hsa04640]Primary immunodeficiency [PATH:hsa05340]Acute myeloid leukemia (AML) [DS:H00003] [PATH:hsa05221]Acutelymphoblastic leukemia (ALL) (Precursor B lymphoblastic leukemia) [DS:H00001]Chronic myeloid leukemia (CML) [DS:H00004] [PATH:hsa05220]Burkitt lymphoma [DS:H00008]Multiple myeloma [DS:H00010]Lymphoplasmacytic lymphoma [DS:H00011]Polycythemia vera [DS:H00012]
  Thymus  Measles [PATH:hsa05162]Chronic lymphocytic leukemia (CLL) [DS:H00005]
    Cortex of thymus
    Medulla of thymus
  Spleen  Measles [PATH:hsa05162]Chronic lymphocytic leukemia (CLL) [DS:H00005]Lymphoplasmacytic lymphoma [DS:H00011]
    Splenic sinus
    Red pulp  Hairly-cell leukemia [DS:H00006]
    White pulp
  Bronchus-associated lymphoid tissue
    Palatine Tonsil
    Pharyngeal tonsil
  Lymph node  Antigen processing and presentation [PATH:hsa04612]T cell receptor signaling pathway [PATH:hsa04660]B cell receptor signaling pathway [PATH:hsa04662]Chemokine signaling pathway [PATH:hsa04062]Measles [PATH:hsa05162]Toxoplasmosis [PATH:hsa05145]Chronic lymphocytic leukemia (CLL) [DS:H00005]Hodgkin lymphoma [DS:H00007]Lymphoplasmacytic lymphoma [DS:H00011]
    Mesenteric lymph nodes
  Gut-associated lymphoid tissue
    Peyer's Patch  Intestinal immune network for IgA production [PATH:hsa04672]

Endocrine System:
Pituitary gland  Pituitary hormones [BR:br08005("Pituitary hormones")]
  Adenohypophysis  GnRH signaling pathway [PATH:hsa04912]
  Neurohypophysis
Pineal gland  Melatonin [BR:br08001("Melatonin")]
Thyroid gland  Autoimmune thyroid disease [PATH:hsa05320]Triiodothyronine [BR:br08001("Thyroxine")]Thyroxine [BR:br08001("Thyroxine")]Calcitonin [KO:K12332]Thyroid cancer [DS:H00032] [PATH:hsa05216]
Parathyroid gland  Parathyroid hormone [BR:br08001("Parathyroid hormone")]
Adrenal gland
  Adrenal cortex  Mineralocorticoids [BR:br08001("Mineralocorticoids")]Glucocorticoids [BR:br08001("Glucocorticoids")]Androgens [BR:br08001("Androgens")]Adrenal carcinoma [DS:H00033]
  Adrenal medulla  Adrenaline [BR:br08001("Adrenaline")]Noradrenaline [BR:br08001("Adrenaline")]Neuroblastoma [DS:H00043]
Pancreatic islets  Pancreatic peptides [BR:br08005("Pancreatic peptides")]Insulin secretion [PATH:hsa04911]Type I diabetes mellitus [PATH:hsa04940]Type II diabetes melitus [PATH:hsa04930]Maturity onset diabetes of the young [PATH:hsa04950]Malignant islet cell carcinoma [DS:H00045]

Circulatory System:
Heart  Cardiac muscle contraction [PATH:hsa04260]
  Right ventricle  Arrhythmogenic right ventricular cardiomyopathy (ARVC) [PATH:hsa05412]
  Left ventricle  Hypertrophic cardiomyopathy (HCM) [PATH:hsa05410]Dilated cardiomyopathy (DCM) [PATH:hsa05414]Viral myocarditis [PATH:hsa05416]
  Right atrium
  Left atrium
  Ventricular septum
  Atrial septum
  Right auricle
  Left auricle
Arteries  Vascular smooth muscle contraction [PATH:hsa04270]
  Right pulmonary artery
  Left pulmonary artery
  Ascending aorta
  Arch of aorta
  Internal carotid artery
  Coronary artery
  Brachiocephalic trunk
  Common carotid artery
  External carotid artery
  Internal carotid artery
  Subclavian artery
  Axillary artery
  Brachial artery
  Radial artery
  Ulnar artery
  Descending aorta
  Thoracic aorta
  Abdominal aorta
  External iliac artery
Veins
  Coronary sinus
  Right superior pulmonary vein
  Left superior pulmonary vein
  Right inferior pulmonary vein
  Left inferior pulmonary vein
  Superior vena cava
  Brachiocephalic vein
  Jugular vein
  Subclavian vein
  Inferior vena cava
  Common iliac vein
  Femoral vein
  Hepatic portal vein
Lymphatic Vessels
  Thoracic duct
  Intestinal lymphatic trunk
  Jugular lymphatic trunk
  Axillary lymphatic plexus
  Right thoracic duct
  Subclavian lymphatic trunk
  Bronchomediastinal lymphatic trunk

Digestive System:
Mouth  Oral cancer [DS:H00016]
  Oral cavity
  Lips
  Palate
  Gingiva
  Teeth
  Tongue
  Fauces
  Glands of mouth  Salivary secretion [PATH:hsa04970]
    Parotid gland
    Sublingual gland
    Submandibular gland
Pharynx
  Nasopharynx  Nasopharyngeal cancer [DS:H00054]
  Oropharynx
  Hypopharynx
Esophagus  Esophageal cancer [DS:H00017]
  Cervical part of oesophagus
  Thoracic part of oesophagus
  Abdominal part of oesophagus
Stomach  Epithelial cell signaling in Helicobacter pylori infection [PATH:hsa05120]Gastric cancer [DS:H00018]
  Cardia
  Fundus  Gastric acid secretion [PATH:hsa04971]
  Body of stomach
  Pylorus
Small intestine  Carbohydrate digestion and absorption [PATH:hsa04973]Protein digestion and absorption [PATH:hsa04974]Fat digestion and absorption [PATH:hsa04975]Vitamin digestion and absorption [PATH:hsa04977]Mineral absorption [PATH:hsa04978]Vibrio cholerae infection [PATH:hsa05110]Pathogenic Escherichia coli infection [PATH:hsa05130]Salmonella infection [PATH:hsa05132]Bacterial invasion of epithelial cells [PATH:hsa05100]
  Duodenum
  Jejunum
  Ileum
Large intestine  Pathogenic Escherichia coli infection [PATH:hsa05130]Bacterial invasion of epithelial cells [PATH:hsa05100]Amoebiasis [PATH:hsa05146]
  Caecum
  Appendix
  Colon  Colorectal cancer [DS:H00020] [PATH:hsa05210]Shigellosis [PATH:hsa05131]
  Rectum
  Anal canal  Cancer of the anal canal [DS:H00044]
Liver  Bile secretion [PATH:hsa04976]Hepatitis C [PATH:hsa05160]Hepatocellular carcionoma [DS:H00048]
  Right lobe of liver
  Left lobe of liver
  Common hepatic duct  Cholangiocarcinoma [DS:H00046]
Gallbladder
  Cystic duct
  Bile duct  Cholangiocarcinoma [DS:H00046]
  Body of gallbladder  Gallbladder cancer [DS:H00047]
Pancreas
  Body of pancreas  Pancreatic secretion [PATH:hsa04972]
  Pancreatic duct  Pancreatic cancer [DS:H00019] [PATH:hsa05212]

Excretory System:
Kidney
  Renal cortex
    Nephron  Renin-angiotensin system [PATH:hsa04614]Renal cell carcinoma [DS:H00021] [PATH:hsa05211]
      Renal corpuscle
        Glomeruli  Systemic lupus erythematosus [PATH:hsa05322]
        Bowman capsule
      Proximal convoluted tubule  Proximal tubule bicarbonate reclamation [PATH:hsa04964]
      Loop of Henle
      Distal convoluted tubule  Endocrine and other factor-regulated calcium reabsorption [PATH:hsa04961]
      Collecting kidney tubule  Vasopressin-regulated water reabsorption [PATH:hsa04962]Aldosterone-regulated sodium reabsorption [PATH:hsa04960]Collecting duct acid secretion [PATH:hsa04966]
  Renal medulla
  Renal fascia
  Renal pelvis
Ureter
Urinary bladder  Bladder cancer [DS:H00022] [PATH:hsa05219]
Urethra

Nervous System:
Central nervous system  Glutamatergic synapse [PATH:hsa04724]GABAergic synapse [PATH:hsa04727]Cholinergic synapse [PATH:hsa04725]Dopaminergic synapse [PATH:hsa04728]Serotonergic synapse [PATH:hsa04726]Glioma [DS:H00042] [PATH:hsa05214]
  Brain  Toxoplasmosis [PATH:hsa05145]African trypanosomiasis [PATH:hsa05143]
    Prosencephalon
      Telencephalon
        Cerebrum  Malaria [PATH:hsa05144]
          Cerebral cortex
            Frontal lobe  Alzheimer's disease [PATH:hsa05010]
              Olfactory bulb
              Prefrontal cortex
              Precentral gyrus
              Inferior frontal gyrus
              Basal forebrain  Alzheimer's disease [PATH:hsa05010]
              Frontal association area
              Paracentral lobule
            Parietal lobe
              Postcentral gyrus
              Superior parietal lobule
              Inferior parietal lobule
              Parietal association area
            Occipital lobe
              Primary visual cortex
              Lingual gyrus
              Calcarine sulcus
            Temporal lobe
              Superior temporal gyrus
              Inferior temporal gyrus
              Temporal pole
              Temporal association area
            Limbic lobe
              Cingulate gyrus
              Parahippocampal gyrus
              Paraterminal gyrus
              Dentate gyrus
            Insular lobe
          Basal ganglia
            Internal capsule
            Amygdaloid body
            Claustrum
            Corpus striatum
              Globus pallidus
              Caudate nucleus  Huntington's disease [PATH:hsa05016]
              Putamen
            Lentiform nucleus
              Globus pallidus
              Putamen
            Nucleus accumbens  Cocaine addiction [PATH:hsa05030]Amphetamine addiction [PATH:hsa05031]Alcoholism [PATH:hsa05034]
            Subthalamic nucleus
            Basal nucleus of Meynert
          Septum pellucidum
          Corpus callosum
            Rostrum of corpus callosum
            Genu of corpus callosum
            Trunk of corpus callosum
            Splenium of corpus callosum
          Fornix
          Hippocampus  Long-term potentiation [PATH:hsa04720]
            Ammon horn  Prion diseases [PATH:hsa05020]
            Subiculum  Prion diseases [PATH:hsa05020]
      Diencephalon
        Pituitary gland
          Adenohypophysis
          Neurohypophysis
        Epithalamus
          Habenula
          Pineal gland
        Hypothalamus  Hypothalamic hormones [BR:br08005("Hypothalamic hormones")]
          Optic chiasm
          Optic tract
          Suprachiasmatic nucleus  Circadian rhythm - mammal [PATH:hsa04710]
          Supraoptic nucleus
          Paraventricular nucleus
          Dorsomedial nucleus
          Ventromedial nucleus
          Tuber cinereum
          Arcuate nucleus  Adipocytokine signaling pathway [PATH:hsa04920]
          Mammillary body
        Thalamus
          Anterior nuclear group (A)
            Anterodorsal nucleus (AD)
            Anteroventral nucleus (AV)
            Anteromedial nucleus (AM)
          Posterior nuclear group
            Posterior nucleus (P)
            Suprageniculate nucleus (PS)
            Nucleus limitans (PI)
          Intralaminar nucleus
            Centromedian nucleus (CM)
            Parafascicular nucleus
          Subthalamus
            Entopeduncular nucleus
            Subthalamic nucleus
            Reticular nucleus
          Metathalamus
            Lateral geniculate body (LGB/LGN)
            Medial geniculate body (MGB/MGN)
          External medullary lamina
          Internal medullary lamina
          Anterior thalamic radiation
          Central thalamic radiation
          Inferior thalamic radiation
          Lateral lemniscus
          Medial lemniscus
          Optic radiation
          Brachium of inferior colliculus
          Medial nuclear group
            Dorsomedial nucleus (DM)
          Ventral nuclear group
            Ventral posteromedial nucleus (VPM)
            Ventral posterolateral nucleus (VPL)
            Ventral posteroinferior nucleus (VPI)
            Ventral lateral nucleus (VL)
            Ventral anterior nucleus (VA)
            Ventral medial nucleus (VM)
          Lateral nuclear group
            Lateral dorsal nucleus (LD)
            Lateral posterior nucleus (LP)
          Pulvinar (Pul)
            Medial pulvinar nucleus (PM)
            Lateral pulvinar nucleus (PL)
          Acoustic radiation
          Posterior thalamic radiation
          Brachium of superior colliculus
    Mesencephalon
      Tectum of midbrain
        Superior colliculus
        Inferior colliculus
        Tectal plate
      Tegmentum of midbrain  Morphine addiction [PATH:hsa05032]Nicotine addiction [PATH:hsa05033]
        Substantia nigra  Parkinson's disease [PATH:hsa05012]
        Red nucleus
        Raphe nuclei
        Medial longitudinal fasciculus
        Medial lemniscus
        Reticular formation
        Central gray substance
        Spinothalamic tract
          Anterior spinothalamic tract
          Lateral spinothalamic tract
      Cerebral crus
        Pyramidal tract
        Corticoreticular fibres
    Rhombencephalon
      Myelencephalon
        Myelencephalon
          White matter of medulla
            Pyramidal tract
            Solitary tract
            Decussation of medial lemniscus
            Medial lemniscus
            Tectospinal tract
            Spinal tract of trigeminal nerve
          Gray mater of medulla
            Gracile nucleus
            Cuneate nucleus
            Spinal tract nucleus of trigeminal nerve
            Inferior olivary complex
            Nuclei of solitary tract
            Arcuate nucleus of medulla oblongata
          Reticular nuclei of medulla oblongata
          Raphe nuclei of medulla oblongata
      Metencephalon
        Pons
          Basilar part of pons
            Pontine nuclei
            Longitudinal pontine fibres
            Transverse pontine fibres
          Tegmentum of pons
            White matter of pontile tegmentum
              Medial lemniscus
            Grey matter of pontile tegmentum
              Superior olivary nucleus
              Nuclei of trapezoid body
              Raphe nuclei of pontile tegmentum
              Cochlear nuclei in pontile tegmentum
              Vestibular nuclei in pontile tegmentum
              Caerulean nucleus
              Reticular formation
            Reticular nuclei of pontile tegmentum
            Raphe nuclei of pontile tegmentum
        Cerebellum
          Hemisphere of cerebellum
          Vermis
          Cerebellar nuclei
            Dentate nucleus
            Hilum of dentate nucleus
            Emboliform nucleus
            Globose nucleus
            Fastigial nucleus
          Cerebellar cortex
            Granular layer  Prion diseases [PATH:hsa05020]
            Purkinje cell layer  Long-term depression [PATH:hsa04730]
            Molecular layer
          Cerebellar peduncles
            Superior cerebellar peduncle
              Decussation of superior cerebellar peduncles
            Middle cerebellar peduncle
            Inferior cerebellar peduncle
              Restiform body
              Juxtarestiform body
    Ventricular system
      Lateral ventricle
        Frontal horn of lateral ventricle
        Occipital horn of lateral ventricle
        Choroid plexus of lateral ventricle
        Stria terminalis
      Third ventricle
        Interventricular foramen
      Aqueduct of midbrain
      Fourth ventricle
        Locus coeruleus
  Spinal cord
    Grey matter
      Ventral horn
      Lateral horn
      Posterior horn
      Anterior white commissure
    White matter
      Anterior funiculus
        Anterior corticospinal tract
        Anterior spinothalamic tract
        Tectospinal tract
        Vestibulospinal tract
      Lateral funiculus
        Lateral corticospinal tract  Amyotrophic lateral sclerosis (ALS) [PATH:hsa05014]
        Lateral spinothalamic tract
        Spinotectal tract
        Spinocerebellar tract
        Spinoreticular tract
        Spino-olivary tract
        Rubrospinal tract
      Posterior funiculus
        Fasciculus proprius
Peripheral nervous system
  Cranial nerves
    Olfactory nerve (I)
    Optic nerve (II)
    Oculomotor nerve (III)
    Trochlear nerve (IV)
    Trigeminal nerve (V)
      Ophthalmic nerve (V1)
      Maxillary nerve (V2)
      Mandibular nerve (V3)
    Abducent nerve (VI)
    Facial nerve (VII)
    Vestibulocochlear nerve (VIII)
    Glossopharyngeal nerve (IX)
    Vagus nerve (X)
    Accessory nerve (XI)
    Hypoglossal nerve (XII)
  Spinal nerves
    Dorsal root ganglion
    Anterior root (Moter root)  Amyotrophic lateral sclerosis (ALS) [PATH:hsa05014]
    Posterior root (Sensory root)
    Ramus communicans
    Anterior ramus
    Posterior ramus
    Cervical nerves
      Cervical plexus
      Brachial plexus
        Median nerve
        Ulnar nerve
        Radial nerve
        Axillary nerve
    Thoracic nerves
    Lumbar nerves
      Lumbosacral plexus
      Lumbar plexus
    Sacral nerves
      Sacral plexus
    Coccygeal nerve
      Sciatic nerve
Autonomic nervous system
  Sympathetic nervous system
    Superior cervical ganglion
    Middle cervical ganglion
    Inferior cervical ganglion
    Cervicothoracic ganglion
    Thoracic ganglia
    Lumbar ganglia
    Sacral ganglia
    Coeliac plexus
    Superior mesenteric ganglion
    Inferior mesenteric ganglion
  Parasympathetic nervous system
    Ciliary ganglion
    Pterygopalatine ganglion
    Submandibular ganglion
    Sublingual ganglion
    Otic ganglion
    Pelvic ganglia
      Superior hypogastric plexus
      Inferior hypogastric plexus
    Cardiac ganglia
    Pulmonary nerve plexus
    Phrenic ganglia
    Hepatic plexus
    Enteric nerve plexus

Sensory System:
Olfactory organ
  Olfactory epithelium  Olfactory transduction [PATH:hsa04740]
  Olfactory gland
Ear
  External ear
    Ear auricle
    External acoustic meatus
    Tympanic membrane
  Middle ear
    Tympanic cavity
    Auditory tube
  Internal ear
    Semicircular canals
    Cochlea
    Internal acoustic meatus
    Labyrinth vestibule
Gustatory organ
  Taste bud  Taste transduction [PATH:hsa04742]
Eye and related structures
  Eye ball
    Sclera
    Cornea
    Choroid
    Ciliary body
    Iris
    Retina  Phototransduction [PATH:hsa04744]Toxoplasmosis [PATH:hsa05145]
    Lens
  Eyebrow
  Eyelids
  Conjunctiva
  Lacrimal apparatus

Respiratory System:
Nose
  Superior nasal meatus
  Middle nasal meatus
  Inferior nasal meatus
  Paranasal sinuses
Larynx  Laryngeal cancer [DS:H00055]
  Laryngeal cavity
  Epiglottis
  Glottis
Trachea  Influenza A [PATH:hsa05164]
Bronchi  Asthma [PATH:hsa05310]Influenza A [PATH:hsa05164]
  Main stem bronchus
  Superior lobar bronchus
  Bronchiole  Non-small cell lung cancer [DS:H00014] [PATH:hsa05223]
  Terminal bronchiole
  Respiratory bronchiole
Lung  Small cell lung cancer [DS:H00013] [PATH:hsa05222]Influenza A [PATH:hsa05164]
  Alveoli  Tuberculosis [PATH:hsa05152]
  Left lung
  Right lung
  Diaphragm
  Lung parenchyma
  Pulmonary lobe
  Pleura  Malignant pleural mesothelioma [DS:H00015]
  Hilum of lung

Genital System:
Male genital system
  Testis  Testosterone [BR:br08001("Androgens")]Testicular cancer [DS:H00023]
  Epididymis
  Paradidymis
  Vas Deferens
  Seminal vesicle
  Prostate  Prostate cancer [DS:H00024] [PATH:hsa05215]
  Penis  Penile cancer [DS:H00025]
  Scrotum
  Efferent ductules
Female genital system
  Ovary  Estrogens [BR:br08001("Estrogens")]Progesterone [BR:br08001("Progestagens")]Ovarian steroidogenesis [PATH:hsa04913]Ovarian cancer [DS:H00027]
  Uterine tube
  Uterus
    Fundus of uterus
    Body of uterus  Endometrial cancer [DS:H00026] [PATH:hsa05213]
    Cervix of uterus  Cervical cancer [DS:H00030]
  Vagina
  Vulva  Vulvar cancer [DS:H00029]

Skeletal System:
Cranium
  Parietal bone
  Frontal bone
  Occipital bone
  Sphenoidal bone
  Temporal bone
  Ethmoidal bone
  Inferior nasal concha
  Lacrimal bone
  Nasal bone
  Vomer
  Maxillary bone
  Palatine bone
  Zygomatic bone
  Mandible
  Hyoid bone
  Auditory ossicles
Vertebra
  Cervical vertebrae
  Atlas
  Axis
  Vertebra prominens
  Thoracic vertebrae
  Lumbar vertebrae
  Sacrum
  Coccyx
Thorax
  Ribs  Ewing's sarcoma [DS:H00035]
  Sternum
    Xiphoid process
  Costal cartilage
Upper limb
  Scapula
  Clavicle
  Humerus  Osteosarcoma [DS:H00036]
  Radius
  Ulna
  Carpals
  Metacarpals
  Phalanx
Lower limb
  Coxal bone
  Ilium
  Ischium
  Pubis
  Pelvis  Ewing's sarcoma [DS:H00035]
  Femur  Osteosarcoma [DS:H00036]Ewing's sarcoma [DS:H00035]
  Patella
  Tibia  Osteosarcoma [DS:H00036]
  Fibula
  Talus
  Calcaneus
  Navicular
  Cuboid
  Metatarsals
  Phalanx

Muscular System:
Muscles of head
  Occipitofrontalis muscle
  Nasalis muscle
  Orbicularis oculi muscle
  Orbicularis oris muscle
  Depressor anguli oris muscle
  Masseter muscle
  Temporalis muscle
Muscles of neck
  Platysma muscle
  Sternocleidomastoid muscle
Muscles of back
  Trapezius muscle
  Latissimus dorsi muscle
Muscles of thorax
  Pectoralis major muscle
  Serratus anterior muscle
Muscles of abdomen
  Rectus abdominis muscle
  External oblique muscle
Muscles of upper limb
  Deltoid muscle
  Biceps brachii muscle
  Brachialis muscle
  Triceps branchii muscle
  Brachioradialis muscle
  Palmaris longus muscle
  Flexor carpi radialis muscle
  Flexor carpi ulnaris muscle
  Flexor digitorum superficialis muscle
  Extensor carpi radialis longus muscle
  Extensor carpi radialis brevis muscle
  Extensor pollicis longus muscle
  Extensor pollicis brevis muscle
Muscles of lower limb
  Gluteus maximus muscle
  Gluteus medius muscle
  Tensor fasciae latae muscle
  Quadriceps femoris muscle
  Adductor longus muscle
  Sartorius muscle
  Adductor magnus muscle
  Semitendinosus muscle
  Biceps femoris muscle
  Semimembranosus muscle
  Calcaneal tendon  Clear cell sarcoma of soft tissues [DS:H00052]
  Plantaris muscle
  Gastrocnemius muscle
  Soleus muscle
  Fibularis longus muscle
  Tibialis anterior muscle

Integumentary System:
Skin
  Epidermis  Melanogenesis [PATH:hsa04916]Malignant melanoma [DS:H00038] [PATH:hsa05218]Basal cell carcinoma [DS:H00039] [PATH:hsa05217]Squamous cell carcinoma [DS:H00040]Staphylococcus aureus infection [PATH:hsa05150]
  Dermis
    Sebaceous gland
    Hair
    Sweat gland
Nail
Breast  Breast cancer [DS:H00031]
Hypodermis  PPAR signaling pathway [PATH:hsa03320]
